Pathway: dTTP biosynthesis
Organism: Caulobacter vibrioides (strain ATCC 19089 / CIP 103742 / CB 15) (Caulobacter crescentus)

Class: Pyrimidine metabolism

Member: Thymidylate synthase, gene thyA (CC_2124), UniProt Q9A6H0, EC 2.1.1.45
  dUMP + (6R)-5,10-methylene-5,6,7,8-tetrahydrofolate = 7,8-dihydrofolate + dTMP [RHEA:12104]
  Location: Cytoplasm
  Evidence for the pathway: by sequence model
